# C1b-C2x:*-*:C1b+C2c-C1x+C2y; C1b-C2y:O2b+*+*-*+C1y+C1y:C2b-C2x; C2b-C1y:*-C2y:C1b+C2c-C1x+C1c; C2b-C1y:*-C2y:C1b+C2c-C1x+C1y; C2c-C1c:*-*:C1a+C1a+C2b-C1a+C1a+C1y; C2c-C1y:*-*:C1a+C1b+C2b-C1a+C1x+C1y
KEGG reaction class RC02589 (atom-type changes at the reaction centre, the different atoms and the matched atoms)

Substrate-product pairs:
- trans,trans-Farnesyl diphosphate / cis-Muurola-3,5-diene

Reactions:
- trans,trans-Farnesyl diphosphate <=> cis-Muurola-3,5-diene + Diphosphate (R09626)
